Wingless-type (WNT) signaling pathway
Establishment and Characterization of a Sclerosing Spindle Cell Rhabdomyosarcoma Cell Line with a Complex Genomic Profile. Sabine Schleicher, et al. Cells. 2020 Dec;9(12):2668. PMC7763666, Figure 5

Wingless-type (WNT) signaling pathway. To investigate possible interactions of genes located in chromosomal regions with gains or losses, as determined by array-comparative genomic hybridization (CGH), ingenuity pathway analysis (IPA) has been performed. One of the most highly rated networks in IPA analysis was the WNT signaling pathway. The chromosomal regions coding for genes that are shaded were determined to be significant from the statistical analysis. The genes shaded red are located in chromosomal regions with gains and those that are green are located in chromosomal regions with losses. White shaded genes relate to the pathway but were not found to be altered in the actual analysis. The intensity of the shading shows to what degree an amplification or loss of the specific chromosomal region was detected. A solid line represents a direct interaction between the two gene products, arrows show activating interactions, bar-headed lines inactivation.

Candidate Homo sapiens genes, from OCR of the figure and alias matching: SRC, ILK, TAB1, APC, MDM2, NLK, HDAC1, JUN, SFRP1, DKK1
